Relations between molecules in a Homo sapiens pathway from PathBank.
Pathway Commons derived these pairs by rule from the database's reactions. Any PMIDs belong to those reactions, and may not test the pair.

- DBH catalyses a step that precedes the step catalysed by PNMT [PMID 567644, 11900856, 13863458, 14416204].
- DDC catalyses a step that precedes the step catalysed by DBH [PMID 567644, 4091266, 14416204].
- TH catalyses a step that precedes the step catalysed by DDC [PMID 1540578, 2575455, 2590185, 4091266, 6127111, 8101641 and 2 more].
- Each of dioxygen, dopamine, L-ascorbic acid is consumed under control of DBH.
- Each of S-adenosyl-L-methionine, (R)-noradrenaline is consumed under control of PNMT.
- L-dopa is consumed under control of DDC.
- Each of L-tyrosine, L-erythro-5,6,7,8-tetrahydrobiopterin is consumed under control of TH.
- Each of dioxygen, dopamine, L-ascorbic acid is used to produce (R)-noradrenaline, dehydroascorbic acid, water.
- S-adenosyl-L-methionine is used to produce S-adenosyl-L-homocysteine [PMID 1528988, 1594447, 1847521, 1965190, 2001229, 2403362 and 29 more]; (R)-adrenaline.
- L-dopa is used to produce dopamine.
- L-tyrosine is used to produce L-dopa [PMID 5294951, 9920892, 10727395]; 7,8-dihydrobiopterin.
- (R)-noradrenaline is used to produce (R)-adrenaline, S-adenosyl-L-homocysteine.
- L-erythro-5,6,7,8-tetrahydrobiopterin is used to produce 7,8-dihydrobiopterin, L-dopa.
- DBH controls production of (R)-noradrenaline, dehydroascorbic acid, water.
- DDC controls production of dopamine.
- PNMT controls production of (R)-adrenaline, S-adenosyl-L-homocysteine.
- TH controls production of 7,8-dihydrobiopterin, L-dopa.
- dioxygen reacts with L-ascorbic acid, dopamine.
- S-adenosyl-L-methionine reacts with (R)-noradrenaline.
- L-tyrosine reacts with L-erythro-5,6,7,8-tetrahydrobiopterin.
- dopamine reacts with L-ascorbic acid.

Genes (4): DBH, DDC, PNMT, TH
Small molecules (13): (R)-adrenaline; (R)-noradrenaline; 7,8-dihydrobiopterin; L-ascorbic acid; L-dopa; L-erythro-5,6,7,8-tetrahydrobiopterin; L-tyrosine; S-adenosyl-L-homocysteine; S-adenosyl-L-methionine; dehydroascorbic acid; dioxygen; dopamine; water

Pathway: Tyrosine Hydroxylase Deficiency